luteolin 7-O-beta-D-glucoside + H2O = luteolin + beta-D-glucose
Rhea reaction RHEA:69663

Left side:
- luteolin 7-O-beta-D-glucoside [luteolin 7-O-β-D-glucoside(1−)]: CHEBI:77791; formula C21H19O11, charge -1; SMILES O=c1cc(-c2ccc(O)c(O)c2)oc2cc(O[C@@H]3O[C@H](CO)[C@@H](O)[C@H](O)[C@H]3O)cc([O-])c12
- H2O [water]: CHEBI:15377; formula H2O, charge 0; SMILES O
Right side:
- luteolin [luteolin-7-olate]: CHEBI:57545; formula C15H9O6, charge -1; SMILES O=c1cc(-c2ccc(O)c(O)c2)oc2cc([O-])cc(O)c12
- beta-D-glucose [β-D-glucose]: CHEBI:15903; formula C6H12O6, charge 0; SMILES OC[C@H]1O[C@@H](O)[C@H](O)[C@@H](O)[C@@H]1O
Reaction SMILES (left to right): O=C1C=C(C2=CC=C(O)C(O)=C2)OC2=CC(O[C@@H]3O[C@H](CO)[C@@H](O)[C@H](O)[C@H]3O)=CC([O-])=C12.[H]O[H]>>O=C1C=C(C2=CC=C(O)C(O)=C2)OC2=CC([O-])=CC(O)=C12.OC[C@H]1O[C@@H](O)[C@H](O)[C@@H](O)[C@@H]1O
Status: approved, chemically balanced.
Comment: Published in: "The configurations at the anomeric carbon of the reaction products of some digestive carbohydrases." Semenza, G., Curtius, H.-C., Raunhardt, O. & Muller, M. (1969) Carbohydr. Res.10, 417-428.

Enzymes curated in Swiss-Prot (4 proteins, 4 organisms):
- Ovis aries (Sheep): LCT, Lactase/phlorizin hydrolase (W5PLZ6; physiological direction left-to-right; experimental; PMID:12594539)
- Homo sapiens (Human): LCT, Lactase/phlorizin hydrolase (P09848; physiological direction left-to-right; by similarity)
- Oryctolagus cuniculus (Rabbit): LCT, Lactase/phlorizin hydrolase (P09849; physiological direction left-to-right; by similarity)
- Rattus norvegicus (Rat): Lct, Lactase/phlorizin hydrolase (Q02401; physiological direction left-to-right; by similarity)

Literature: PMID:11106409, PMID:12594539
